Reaction: H(+) [side 1] + ADP [side 1] + (5S)-hydroperoxy-(6E,8Z,11Z,14Z)-eicosatetraenoate [side 2] + phosphate [side 1] = ATP [side 1] + (5S)-hydroperoxy-(6E,8Z,11Z,14Z)-eicosatetraenoate [side 1] + H2O [side 1]
Mass and charge balanced. Transport between compartments.

The same reaction in each source database:
- BiGG: ADP C10H12N5O10P2 [cytosol] + H+ [cytosol] + Phosphate [cytosol] + 5-Hydroperoxy-6-trans-8,11,14-cis-eicosatetraenoate [extracellular] = ATP C10H12N5O13P3 [cytosol] + H2O H2O [cytosol] + 5-Hydroperoxy-6-trans-8,11,14-cis-eicosatetraenoate [cytosol]
- VMH: Water [cytosol] + ATP [cytosol] + 5(S)-HPETE(1-) [cytosol] => h [cytosol] + ADP [cytosol] + hydrogenphosphate [cytosol] + 5(S)-HPETE(1-) [extracellular]

Names: Transport of 5(S)-HPETE, Active Transport

Source identifiers: BiGG 5HPETATP, VMH 5HPETATP
MetaNetX MNXR154061
